MNXR104459: sulfate transport exchange via proton symport

Reaction: PMF [side 1] + sulfite [side 1] = PMF [side 2] + sulfite [side 2]
Mass and charge balanced. Transport between compartments.
Compounds:
- PMF (MNXM01; mnx:PMF), H, charge 1, SMILES [H+]
- sulfite (MNXM726339; chebi:17359), O3S, charge -2, SMILES O=S([O-])[O-]

The same reaction in each source database:
- BiGG SO3t: H+ [cytosol] + Sulfite [cytosol] = H+ [extracellular] + Sulfite [extracellular]
- ModelSEED rxn10604 (sulfate transport exchange via proton symport; SO3t): H+ [outside] + Sulfite [outside] = H+ [inside] + Sulfite [inside]
